Caption: The metabolic pathway for the production of bioemulsan, a bioemulsifier
Paper: Isolation of a novel thermophilic bacterium capable of producing high-yield bioemulsifier and its kinetic modelling aspects along with proposed metabolic pathway. Swasti Dhagat, et al. Braz J Microbiol. 2020 Mar;51(1):135-143. PMC7058741, F1
Pathway figure: Metabolic pathway for the production of bioemulsan, a bioemulsifier
